(Gal)2 (GlcNAc)4 (Man)3 (Neu5Ac)2 (Asn)1
KEGG glycan G10700

Properties:
- Mass: 2206 (Asn)
- Composition: (Gal)2 (GlcNAc)4 (Man)3 (Neu5Ac)2 (Asn)1

Cross-references:
- CCSD
- :
- 1831
- 1832
- 1833
- 1835
- 1836
- 1837
- 1838
- 1840
- 1841
- 1842
- 1843
- 1844
- 2896
- 2898
- 2899
- 3895
- 3897
- 4675
- 5181
- 5533
- 7430
- 7998
- 8000
- 8001
- 8002
- 8003
- 8006
- 8007
- 8008
- 8009
- 8169
- 8281
- 10834
- 12768
- 12788
- 13320
- 18578
- 23815
- 24152
- 25176
- 25462
- 26209
- 28989
- 29108
- 31285
- 32489
- 34388
- 36010
- 36454
- 37744
- 37746
- 38349
- 38428
- 40322
- 43258
- 43549
- 43570
- 46716
- 50277
- GlyTouCan:
- G84467IZ
- JCGGDB:
- JCGG-STR004943

References:
- Dorland L et al. The structure of the asialo-carbohydrate units of human serotransferrin as proven by 360 MHz proton magnetic resonance spectroscopy. FEBS Lett 77:15-20 (1977) PMID:858385
